Thiamine diphosphate biosynthesis in Methanococcus aeolicus (strain ATCC BAA-1280 / DSM 17508 / OCM 812 / Nankai-3)

Class: Cofactor biosynthesis

Member: Thiamine thiazole synthase, gene thi4 (Maeo_0798), UniProt A6UV59, EC 2.4.2.59
  hydrogen sulfide + glycine + NAD(+) = ADP-5-ethyl-4-methylthiazole-2-carboxylate + nicotinamide + 3 H2O + H(+) [RHEA:55704]
  Cofactors: Fe(2+)
  Function: Involved in the biosynthesis of the thiazole moiety of thiamine. Catalyzes the conversion of NAD and glycine to adenosine diphosphate 5-(2-hydroxyethyl)-4-methylthiazole-2-carboxylate (ADT), an adenylated thiazole intermediate, using free sulfide as a source of sulfur.
  Evidence for the pathway: by sequence model
Member: Phosphomethylpyrimidine synthase, gene thiC (Maeo_0104), UniProt A6UT74, EC 4.1.99.17
  5-amino-1-(5-phospho-beta-D-ribosyl)imidazole + S-adenosyl-L-methionine = 4-amino-2-methyl-5-(phosphooxymethyl)pyrimidine + CO + 5'-deoxyadenosine + formate + L-methionine + 3 H(+) [RHEA:24840]
  Cofactors: [4Fe-4S] cluster
  Function: Catalyzes the synthesis of the hydroxymethylpyrimidine phosphate (HMP-P) moiety of thiamine from aminoimidazole ribotide (AIR) in a radical S-adenosyl-L-methionine (SAM)-dependent reaction.
  Evidence for the pathway: by sequence model
